CDKN2D (cyclin dependent kinase inhibitor 2D)
Homo sapiens, PhosphoSitePlus regulatory sites

Protein type: Cell cycle regulation; Inhibitor; Tumor suppressor
UniProt: P55273

Modified sites with a known effect (3):
- S66 phosphorylation: ELLKQGAsPNVQDTS | domain Ank_2 | function: protein degradation; molecular association, regulation; ubiquitination; protein conformation | process: cell cycle regulation | protein binding: CDK6 (disrupted) | PMID 19063602; 29531090; 32874495
- S76 phosphorylation: VQDTSGTsPVHDAAR | domain Ank_2 | function: protein degradation; molecular association, regulation; ubiquitination; intracellular localization; protein conformation; phosphorylation | process: cell cycle regulation; cell growth, induced | protein binding: CDK6 (disrupted) | PMID 19063602; 22558186; 29531090; 32874495
- T141 phosphorylation: RRDARGLtPLELALQ | domain Ank_2 | function: phosphorylation | process: cell cycle regulation; cell growth, induced | note: S76/T141 phosphorylation is necessary for CDKN2D function in DNA repair.; S76 is phosphorylated first, followed by T141 phosphorylation. | PMID 22558186
